MPL: pathway-derived functional interactions
Reactome functional interaction network. Organism: Homo sapiens.

- MPL acts on [activation, predicted] JAK2.
- MPL acts on [activation] GRB2, PIK3CA, PIK3R1, SHC1, STAT1, STAT3, STAT5A.
- MPL is acted on by [expression control] ETS1, FLI1.
- MPL is functionally linked, without direction, to [same complex, shared input] THPO.